Trehalose degradation in Shigella sonnei (strain Ss046)

Class: Glycan degradation

Sub-pathway: D-glucose from alpha,alpha-trehalose
Step 1 of 1: Cytoplasmic trehalase, gene treF (SSON_3567), UniProt Q3YWJ3, EC 3.2.1.28
  alpha,alpha-trehalose + H2O = alpha-D-glucose + beta-D-glucose [RHEA:32675]
  Location: Cytoplasm
  Evidence for the pathway: by sequence model
